# Prostaglandin E synthase 3 (gene PTGES3, UniProt Q3ZBF7, BMDBP00551)

Organism: Bos taurus
Type: enzyme
EC: 5.3.99.3
General function: Involved in prostaglandin-E synthase activity
Specific function: Cytosolic prostaglandin synthase that catalyzes the oxidoreduction of prostaglandin endoperoxide H2 (PGH2) to prostaglandin E2 (PGE2). Molecular chaperone that localizes to genomic response elements in a hormone-dependent manner and disrupts receptor-mediated transcriptional activation, by promoting disassembly of transcriptional regulatory complexes. Facilitates HIF alpha proteins hydroxylation via interaction with EGLN1/PHD2, leading to recruit EGLN1/PHD2 to the HSP90 pathway.

## Pathways
Lipid metabolism; Prostaglandin biosynthesis

## Associated metabolites
Progesterone